L-isoleucine biosynthesis in Deinococcus deserti (strain DSM 17065 / CIP 109153 / LMG 22923 / VCD115)

Class: Amino-acid biosynthesis

Sub-pathway: L-isoleucine from 2-oxobutanoate
Step 2 of 4: Ketol-acid reductoisomerase (NADP(+)), gene ilvC (Deide_16830), UniProt C1CWT7, EC 1.1.1.86
  (2R)-2,3-dihydroxy-3-methylbutanoate + NADP(+) = (2S)-2-acetolactate + NADPH + H(+) [RHEA:22068]
  (2R,3R)-2,3-dihydroxy-3-methylpentanoate + NADP(+) = (S)-2-ethyl-2-hydroxy-3-oxobutanoate + NADPH + H(+) [RHEA:13493]
  Cofactors: Mg(2+)
  Function: Involved in the biosynthesis of branched-chain amino acids (BCAA). Catalyzes an alkyl-migration followed by a ketol-acid reduction of (S)-2-acetolactate (S2AL) to yield (R)-2,3-dihydroxy-isovalerate. In the isomerase reaction, S2AL is rearranged via a Mg-dependent methyl migration to produce 3-hydroxy-3-methyl-2-ketobutyrate (HMKB). In the reductase reaction, this 2-ketoacid undergoes a metal-dependent reduction by NADPH to yield (R)-2,3-dihydroxy-isovalerate.
  Evidence for the pathway: by sequence model
